PANX2: innate immunity interactions
Curated in InnateDB. Organism: Homo sapiens.

KDM4A interacts with PANX2 (transcriptional regulation; PANX2 dna). chromatin immunoprecipitation array, epithelial cell, osteosarcoma cell line, PMID 23168260